PIGR: pathway-derived functional interactions
Reactome functional interaction network. Organism: Homo sapiens.

PIGR is acted on by [expression control] AR, NFKB1, RELA, RELB, USF1, USF2.